# photinus-luciferin:oxygen 4-oxidoreductase(decarboxylating,ATP-hydrolysing)
KEGG reaction R04036

## Equation
Photinus luciferin + Oxygen + ATP <=> Oxidized Photinus luciferin + hn + AMP + Diphosphate + CO2

## Compounds
  ATP (C00002, C10H16N5O13P3)
  Oxygen (C00007, O2)
  CO2 (C00011, CO2)
  Diphosphate (C00013, H4P2O7)
  AMP (C00020, C10H14N5O7P)
  hn (C00205)
  Photinus luciferin (C02740, C11H8N2O3S2)
  Oxidized Photinus luciferin (C03797, C10H6N2O2S2)

## Substrate-product pairs
  Photinus luciferin / Oxidized Photinus luciferin (RC01054)

## Enzymes
  firefly luciferase (EC 1.13.12.7)

## Comment
  multi-step reaction

## Cross-references
  RHEA: 10735
